Pathway figure: RNA-editing regulated genes in LUAD are enriched in apoptosis and innate immune-related genes
Paper: Global Transcriptome Analysis of RNA Abundance Regulation by ADAR in Lung Adenocarcinoma. Michael F. Sharpnack, et al. EBioMedicine. 2018 Jan;27:167-175. PMC5828651, F5
Candidate Homo sapiens genes, from OCR of the figure and alias matching: FAS, TNF, ELF2, MAVS, DFFA

Caption: RNA-editing regulated genes in LUAD are enriched in apoptosis and innate immune-related genes. Biocarta pathway enrichments of genes with 5 or more predicted regulatory RNA editing sites (A). Pathway diagram showing the genes that are enriched in the apoptosis (B) and innate immune-related pathways (C). Blue and red colored proteins indicate positive and negative regulation by ADAR-mediated RNA editing, respectively. The MAVS protein is colored in both blue and red because there are both positive and negative regulatory edits within its 3′ UTR.
